Dapsone
Homo sapiens, Comparative Toxicogenomics Database, MeSH D003622

Dapsone results in decreased activity of protein:
- CYP2C9 (PMID 11124226)
- PRMT1 (PMID 21440447)

Dapsone results in decreased secretion of protein:
- CXCL8 (PMID 11359455)

Dapsone results in increased activity of protein:
- CYP1A1 (PMID 12451431)

Dapsone results in decreased expression of mRNA:
- IL1B (PMID 29594315)

Dapsone analog results in decreased activity of protein:
- PRMT1 (PMID 21440447)

Interactions in context:
- [Dapsone co-treated with lipopolysaccharide, E. coli O26-B6] results in decreased expression of CXCL8 mRNA (PMID 29594315)
- Dapsone inhibits the reaction [lipopolysaccharide, Escherichia coli O111 B4 results in increased expression of CXCL8 mRNA] (PMID 21436242)
- Dapsone inhibits the reaction [lipopolysaccharide, Escherichia coli O111 B4 results in increased secretion of CXCL8 protein] (PMID 21436242)
- Dapsone analog inhibits the reaction [Metribolone results in increased expression of CXCR4 mRNA] (PMID 21440447)
- CYP2B6 protein results in increased metabolism of and results in increased susceptibility to Dapsone (PMID 19998329)
- CYP2C19 protein results in increased metabolism of and results in increased susceptibility to Dapsone (PMID 19998329)
- CYP2C8 protein results in increased metabolism of Dapsone (PMID 17286541)
- CYP2C9 protein affects the metabolism of Dapsone (PMID 12920490)
- Dapsone promotes the reaction [CYP2C9 protein polymorphism results in decreased methylation of Naproxen] (PMID 15130760)
- Dapsone promotes the reaction [CYP2C9 protein polymorphism results in increased hydroxylation of Flurbiprofen] (PMID 15130760)
- Dapsone promotes the reaction [CYP2C9 protein results in decreased methylation of Naproxen] (PMID 15130760)
- Dapsone promotes the reaction [CYP2C9 protein results in increased hydroxylation of Flurbiprofen] (PMID 15130760)
- CYP2D6 protein results in increased metabolism of and results in increased susceptibility to Dapsone (PMID 19998329)
- CYP3A4 protein affects the metabolism of Dapsone (PMID 12920490, 15327588)
- CYP3A4 protein results in increased metabolism of and results in increased susceptibility to Dapsone (PMID 19998329)
- Dapsone analog inhibits the reaction [Metribolone results in increased expression of ELK4 mRNA] (PMID 21440447)
- Dapsone analog inhibits the reaction [Metribolone results in increased expression of FKBP5 mRNA] (PMID 21440447)
- G6PD protein mutant form results in increased susceptibility to Dapsone (PMID 7752092)
- Dapsone analog inhibits the reaction [Metribolone results in increased expression of GREB1 mRNA] (PMID 21440447)
- [Dapsone co-treated with Ionomycin co-treated with Tetradecanoylphorbol Acetate] results in decreased expression of IFNG mRNA (PMID 29594315)
- Dapsone analog inhibits the reaction [Metribolone results in increased expression of IGF1R mRNA] (PMID 21440447)
- [Dapsone co-treated with Ionomycin co-treated with Tetradecanoylphorbol Acetate] results in decreased expression of IL2 mRNA (PMID 29594315)
- Dapsone analog inhibits the reaction [Metribolone results in increased expression of MAF mRNA] (PMID 21440447)
- Dapsone analog inhibits the reaction [Metribolone results in increased expression of MAK mRNA] (PMID 21440447)
- Dapsone inhibits the reaction [lipopolysaccharide, Escherichia coli O111 B4 results in increased phosphorylation of MAPK1 protein] (PMID 21436242)
- Dapsone inhibits the reaction [lipopolysaccharide, Escherichia coli O111 B4 results in increased phosphorylation of MAPK3 protein] (PMID 21436242)
- NAT2 protein results in increased acetylation of Dapsone (PMID 14528063)
- Dapsone analog inhibits the reaction [Metribolone results in increased expression of NKX3-1 mRNA] (PMID 21440447)
- Dapsone inhibits the reaction [Paraquat results in increased expression of NOX4 mRNA] (PMID 20164675)
- Dapsone analog inhibits the reaction [Metribolone results in increased expression of NR4A1 mRNA] (PMID 21440447)
- Dapsone analog inhibits the reaction [Metribolone results in increased expression of PER1 mRNA] (PMID 21440447)
- Dapsone inhibits the reaction [Paraquat results in increased phosphorylation of PLCB2 protein] (PMID 20164675)
- Dapsone inhibits the reaction [lipopolysaccharide, Escherichia coli O111 B4 results in increased phosphorylation of RELA protein] (PMID 21436242)
- Dapsone analog inhibits the reaction [Metribolone results in increased expression of TMPRSS2 mRNA] (PMID 21440447)

Effects on cell and tissue processes:
- Chloramphenicol inhibits the reaction [[Dapsone results in increased oxidation of Ferrous Compounds] which results in increased heme oxidation], in Erythrocytes (PMID 19998329)
- Cimetidine inhibits the reaction [[Dapsone results in increased oxidation of Ferrous Compounds] which results in increased heme oxidation], in Erythrocytes (PMID 19998329)
- [Dapsone results in increased oxidation of Ferrous Compounds] which results in increased heme oxidation, in Erythrocytes (PMID 19998329)
- Dapsone inhibits the reaction [CXCL8 protein results in increased leukocyte chemotaxis], in Neutrophils (PMID 1732379)
- Dapsone inhibits the reaction [N-Formylmethionine Leucyl-Phenylalanine results in increased leukocyte chemotaxis], in Neutrophils (PMID 1732379, 3016092)
- Dapsone inhibits the reaction [Tetradecanoylphorbol Acetate results in increased leukocyte chemotaxis], in Neutrophils (PMID 1732379)
